formaldehyde:formaldehyde oxidoreductase
KEGG reaction R00614

[Equation]
2 Formaldehyde + H2O <=> Formate + Methanol

[Compounds]
  H2O (C00001, H2O)
  Formate (C00058, CH2O2)
  Formaldehyde (C00067, CH2O)
  Methanol (C00132, CH4O)

[Substrate-product pairs]
  Formaldehyde / Methanol (RC00034)
  Formate / Formaldehyde (RC00188)

[Pathways]
  Chloroalkane and chloroalkene degradation (map00625)
  Methane metabolism (map00680)
  Metabolic pathways (map01100)
  Microbial metabolism in diverse environments (map01120)
  Carbon metabolism (map01200)

[Enzymes]
  1.2.99.5 Transferred to (EC 1.2.98.1)

[Orthologs]
  formaldehyde dismutase / methanol dehydrogenase (mdo, K17067)
  formaldehyde dismutase (fdm, K17068)

[Cross-references]
  RHEA: 19224
